Oliveira2022 - GSM Model of the Xylella fastidiosa’s_iMS508 (BioModels MODEL2205020002): Selenocompound metabolism
Organism: Xylella fastidiosa
9 reactions and 6 genes.

1. 2NADPH+2H++Methylselenicacid<=>2NADP++2H2O+Methaneselenol, EC 1.8.1.9
   2 NADPH + 2 H+ + Methylselenic acid ⇌ 2 H2O + 2 NADP+ + Methaneselenol  (periplasmic)
   Genes: B9J09_RS07580

2. O-Succinyl-L-homoserine+L-Selenocysteine=>L-Selenocystathionine+Succinate, EC 2.5.1.48
   L-Selenocysteine + O-Succinyl-L-homoserine → Succinate + L-Selenocystathionine  (cytoplasmic)
   Genes: B9J09_RS10185

3. Selenite+4Glutathione+2H+<=>Selenodiglutathione+Glutathionedisulfide+3H2O
   Selenite + 2 H+ + 4 Glutathione ⇌ Selenodiglutathione + Glutathione disulfide + 3 H2O  (cytoplasmic)

4. Selenodiglutathione+Glutathione<=>Glutathioselenol+Glutathionedisulfide
   Selenodiglutathione + Glutathione ⇌ Glutathioselenol + Glutathione disulfide  (cytoplasmic)

5. ATP+Selenate=>Diphosphate+Adenylylselenate, EC 2.7.7.4
   Selenate + ATP → Diphosphate + Adenylylselenate  (cytoplasmic)
   Genes: B9J09_RS07335 and B9J09_RS07340

6. Selenohomocysteine+5-Methyltetrahydropteroyltri-L-glutamate<=>L-Selenomethionine+Tetrahydropteroyltri-L-glutamate, EC 2.1.1.14, 2.1.1.13
   Selenohomocysteine + 5-Methyltetrahydropteroyltri-L-glutamate ⇌ Tetrahydropteroyltri-L-glutamate + L-Selenomethionine  (cytoplasmic)
   Genes: B9J09_RS03600

7. ATP+L-Selenomethionine+tRNA(Met)=>AMP+Diphosphate+Selenomethionyl-tRNA(Met), EC 6.1.1.10
   tRNA(Met) + L-Selenomethionine + ATP → Diphosphate + Selenomethionyl-tRNA(Met) + AMP  (cytoplasmic)
   Genes: B9J09_RS02155

8. O-Phosphorylhomoserine+L-Selenocysteine=>L-Selenocystathionine+Orthophosphate, EC 2.5.1.48
   L-Selenocysteine + O-Phosphorylhomoserine → Orthophosphate + L-Selenocystathionine  (cytoplasmic)
   Genes: B9J09_RS10185

9. Hydrogenselenide+3NADP++3H2O=>Selenite+3NADPH+5H+, EC 1.8.1.9
   3 H2O + 3 NADP+ + Hydrogen selenide → Selenite + 3 NADPH + 5 H+  (periplasmic)
   Genes: B9J09_RS07580